References for The Colicin Immunity Protein (ColIP) Functional Family (TC 8.B.24)
============================================================

Ghequire, M.G., L. Kemland, E. Anoz-Carbonell, S.K. Buchanan, and R. De Mot. (2017). A Natural Chimeric Pseudomonas Bacteriocin with Novel Pore-Forming Activity Parasitizes the Ferrichrome Transporter. MBio 8:.
Knowling, S.E., A.M. Figueiredo, S.B. Whittaker, G.R. Moore, and S.E. Radford. (2009). Amino acid insertion reveals a necessary three-helical intermediate in the folding pathway of the colicin E7 immunity protein Im7. J. Mol. Biol. 392: 1074-1086.
Smajs, D., P. Matejková, and G.M. Weinstock. (2006). Recognition of pore-forming colicin Y by its cognate immunity protein. FEMS Microbiol. Lett. 258: 108-113.
Usón, I., S.I. Patzer, D.D. Rodríguez, V. Braun, and K. Zeth. (2012). The crystal structure of the dimeric colicin M immunity protein displays a 3D domain swap. J Struct Biol 178: 45-53.
Wertz, J.E. and M.A. Riley. (2004). Chimeric nature of two plasmids of Hafnia alvei encoding the bacteriocins alveicins A and B. J. Bacteriol. 186: 1598-1605.
Zhang, X.Y., R. Lloubès, and D. Duché. (2010). Channel domain of colicin A modifies the dimeric organization of its immunity protein. J. Biol. Chem. 285: 38053-38061.